Alppl2 (MGI:MGI:108009)
Organism: Mus musculus
Type: Gene Ontology causal activity model

Annotated activities:
- Alppl2 has alkaline phosphatase activity [direct assay: PMID 2133555]
Other statements:
- Alppl2 (located in myofibril) [direct assay: PMID 19531352]